Reaction: alpha-D-Glucose 6-phosphate + UDP-D-glucose <-> UDP + Trehalose 6-phosphate (SABIO-RK)